Pathway figure: In silico investigation of the role of vitamins in cancer therapy through inhibition of MCM7 oncoprotein
Paper: In silico investigation of the role of vitamins in cancer therapy through inhibition of MCM7 oncoprotein. Sunny Mukherjee, et al. RSC Adv. 2022 Oct 27;12(48):31004-31015. PMC9619486, F1
Text mining of the figure suggests these Homo sapiens genes: MCM7, CDC45, MCM5, MCM3, MCM2, MCM6, MCM4

Caption: Illustration of the role of MCM7 in DNA replication. MCM7 forms a hexameric ring with the other MCM complex members that bind to DNA and assist the replication pathway. GINS and CDC45 collectively form the CMG complex that helps to catalyze the helicase activity of the complex. The origin of replication forks in the double-stranded DNA at origin, and synthesis by DNA polymerases occurs upon DNA unwinding.
